# Peptidyl-dipeptidase dcp (dcp, b1538, UniProt P24171)

Organism: Escherichia coli K-12 MG1655
EC: 3.4.15.5
General function: metalloendopeptidase activity
Specific function: Removes dipeptides from the C-termini of N-blocked tripeptides, tetrapeptides and larger peptides.

## Gene Ontology
Function: carboxypeptidase activity; cytoplasm; metal ion binding; metalloendopeptidase activity; outer membrane-bounded periplasmic space